2-AG on CB1 (PW124102)

Organism: Homo sapiens
Category: Signaling

Description:
2-Arachidoylglycerol acts as a full agonist of both CB1 and CB2 receptors. Here, its numerous effects on CB1 receptors are presented, including a route of its biosynthesis. Within the postsynaptic neuron, PIP2 is hydrolyzed to form a diacylglycerol molecule, which is then further hydrolyzed with the membranous enzyme DAGLa to form 2-AG. The completed 2-AG molecule is then released from the postsynaptic membrane and acts retroactively on CB1 receptors located on the presynaptic membrane. Acting as a G-protein coupled receptor, CB1 directly activates mitogen activated protein kinase (MAPK) and nitric oxide synthase. The activation of MAPK induces its own signalling pathway, which regulates mitosis and the cellular cycle through translation and transcription. Nitric oxide synthase is activated to produce nitric oxide, which has a number of roles in neurons, most notable of which is promoting neuroplasticity through its effect on potassium channels. Nitric oxide also activates soluble guanylyl cyclase, which mediates calcium channels through its production of cGMP. Apart from its activating action, the activated CB1 receptor also inhibits both calcium channels and forskolin activated adenylate cyclase. The inhibition of calcium channels works directly to block the flow of calcium ions into the presynaptic neuron, while the inhibition of adenylate cyclase decreases levels of cAMP within the neuron, leading to activation of potassium channels and focal adhesion kinase (FAK). FAK is involved in intracellular signalling that promotes cell migration and adhesion, while potassium channels work to pump potassium ions out of the presynaptic neuron and into the synaptic cleft.

Proteins:
Mitogen-activated protein kinase 1 (MAPK1, P28482); Cannabinoid receptor 1 (CNR1, P21554); Guanine nucleotide-binding protein G(s) subunit alpha isoforms short (GNAS, P63092); Adenylate cyclase type 4 (ADCY4, Q8NFM4); cAMP-dependent protein kinase type II-beta regulatory subunit (PRKAR2B, P31323); Focal adhesion kinase 1 (PTK2, Q05397); Voltage-dependent P/Q-type calcium channel subunit alpha-1A (CACNA1A, O00555); Voltage-dependent L-type calcium channel subunit beta-1 (CACNB1, Q02641); Voltage-dependent calcium channel subunit alpha-2/delta-2 (CACNA2D2, Q9NY47); Mitogen-activated protein kinase 3 (MAPK3, P27361); Nitric oxide synthase, inducible (NOS2, P35228); Guanylate cyclase soluble subunit alpha-2 (GUCY1A2, P33402); Guanylate cyclase soluble subunit beta-1 (GUCY1B1, Q02153); Sn1-specific diacylglycerol lipase alpha (DAGLA, Q9Y4D2); 1-phosphatidylinositol 4,5-bisphosphate phosphodiesterase beta-2 (PLCB2, Q00722); Kv channel-interacting protein 2 (KCNIP2, Q9NS61); Potassium voltage-gated channel subfamily D member 2 (KCND2, Q9NZV8)

Compounds and other labels in the diagram:
(S)-3-Butyl-1(3H)-isobenzofuranone; 2-Arachidonylglycerol; Calcium; Citrulline; DG(18:0/22:6(4Z,7Z,10Z,13Z,16Z,19Z)/0:0); FAD; Flavin Mononucleotide; Hydrogen; L-Arginine; Myo-inositol 1-phosphate; NADP; NADPH; PIP2(18:3(9Z,12Z,15Z)/18:1(9Z)); Tetrahydrobiopterin